# RARRES2
Organism: Homo sapiens
Protein name: Retinoic acid receptor responder protein 2

Receptors in cell-cell communication lists:
CMKLR1 (Chemerin-like receptor 1): listed by Baccin 2019 (via LIANA), CellChatDB (via LIANA), CellChatDB v2, CellPhoneDB (via LIANA), CellPhoneDB v5, CellTalkDB, Cellinker (via LIANA), ConnectomeDB2025, EMBRACE (via LIANA), Guide to Pharmacology (via LIANA), HPMR (via LIANA), ICELLNET v2, LIANA consensus, LRdb, NicheNet v1, NicheNet v2, OmniPath ligrecextra, Pavlicev 2017, Ramilowski 2015, Raredon 2019, connectomeDB2020, iTALK; CHEMERIN signalling; secreted signaling; Signaling by Retinoid acid; ligand-receptor; secreted ligand; literature supported; stimulation; RARRES; PMID 24671882, 18794339, 14675762, 18165312, 14530373, 14701797, 23396314, 27716822, 27742615, 25437209, 36881626, 38055679
CCRL2 (C-C chemokine receptor-like 2): listed by Baccin 2019 (via LIANA), CellPhoneDB v5, CellTalkDB, Cellinker (via LIANA), ConnectomeDB2025, EMBRACE (via LIANA), ICELLNET v2, LIANA consensus, LRdb, NicheNet v2, OmniPath ligrecextra, Ramilowski 2015, connectomeDB2020, iTALK; Signaling by Retinoid acid; ligand-receptor; Chemokine: CC; secreted ligand; literature supported; PMID 14675762, 18794339, 27716822
CMKLR2 (Chemerin-like receptor 2): listed by Baccin 2019 (via LIANA), CellChatDB (via LIANA), CellPhoneDB (via LIANA), Cellinker (via LIANA), ConnectomeDB2025, EMBRACE (via LIANA), Guide to Pharmacology (via LIANA), LIANA consensus, NicheNet v2, OmniPath ligrecextra; stimulation; PMID 18165312, 27716822, 34241650, 23396314, 24671882
GPR1: listed by CellChatDB v2, CellPhoneDB v5, CellTalkDB, ICELLNET v2, LRdb, NicheNet v1, NicheNet v2, Ramilowski 2015, connectomeDB2020, iTALK; CHEMERIN signalling; secreted signaling; Signaling by Retinoid acid; ligand-receptor; secreted ligand; literature supported; PMID 24671882, 18165312, 23396314